Tetrahydrofolate biosynthesis

Organism: multiple species (generic pathway)
Source: PANTHER Pathway P02742

The biosynthesis of tetrahydrofolate. Tetrahydrofolate functions inside the cell as a transporter of one carbon functional groups such as methyl, methylene, and formyl groups.
Website=www.biocyc.org/Ecoli/Pahthways/
Reference: Voet and Voet (textbook) Biochemistry

Steps (the source gives no order; links and order are inferred where one step's product is used by another):

Step 1: State transition
Inputs: 2 H2O + GTP
Outputs: 2 H2O + dihydroneopterin triphosphate + formate
Enzyme or catalyst: GTP cyclohydrolase
Where:
  GTP cyclohydrolase: family of Homo sapiens GCH1; Anopheles gambiae 1277049; Aquifex aeolicus VF5 folE; Arabidopsis thaliana GCH1; Bacillus subtilis subsp. subtilis str. 168 folE; Bos taurus GCH1; Caenorhabditis briggsae A0AAE9A2C6; Caenorhabditis elegans cat-4; Danio rerio gch2; Deinococcus radiodurans R1 = ATCC 13939 = DSM 20539 folE; Dictyostelium discoideum gchA; Drosophila melanogaster Pu; Fusobacterium nucleatum subsp. nucleatum ATCC 25586 A0ABM6TNM8; Gallus gallus GCH1; Macaca mulatta GCH1; Mus musculus Gch1; Mycobacterium tuberculosis H37Rv folE; Neurospora crassa OR74A gch-1; Pan troglodytes GCH1; Plasmodium falciparum 3D7 PF3D7_1224000; Pseudomonas aeruginosa PAO1 folE2, folE1; Pyrobaculum aerophilum str. IM2 folE; Saccharolobus solfataricus P2 folE; Saccharomyces cerevisiae S288C FOL2; Schizosaccharomyces pombe 972h- SPAC17A5.13; Streptomyces coelicolor A3(2) folE; Synechocystis sp. PCC 6803 substr. Kazusa folE
Next: step 2

Step 2: State transition
Inputs: dihydroneopterin triphosphate
Outputs: dihydroneopterin phosphate + PPi
Enzyme or catalyst: Dihydroneopterin triphosphate pyrophosphohydrolase
Next: step 3

Step 3: State transition
Inputs: dihydroneopterin phosphate
Outputs: dihydroneopterin + PO4
Enzyme or catalyst: Dihydroneopterin phosphate dephosphorylase
Next: step 4

Step 4: State transition
Inputs: dihydroneopterin
Outputs: glycolaldehyde + 2-amino-4-hydroxy-6-hydroxymethyl-7,8-dihydropteridine
Enzyme or catalyst: Dihydroneopterin aldolase
Where:
  Dihydroneopterin aldolase: family of Arabidopsis thaliana FOLB2, FOLB1, FOLB3; Bacillus subtilis subsp. subtilis str. 168 folB; Bacteroides thetaiotaomicron VPI-5482 BT_2149; Deinococcus radiodurans R1 = ATCC 13939 = DSM 20539 DR_0169; Gloeobacter violaceus PCC 7421 glr1487; Streptomyces coelicolor A3(2) folB
Next: step 5

Step 5: State transition
Inputs: ATP + 2-amino-4-hydroxy-6-hydroxymethyl-7,8-dihydropteridine
Outputs: ADP + 2-amino-4-hydroxy-6-hydroxymethyl-7,8-dihydropteridine diphosphate
Enzyme or catalyst: 5-Hydroxymethyl-7,8-dihydropteridine pyrophosphokinase
Next: step 8

Step 6: State transition
Inputs: glutamine + chorismate
Outputs: glutamate + 4-amino-4-deoxychorismate
Enzyme or catalyst: Aminodeoxychorismate synthase
Next: step 9, step 7

Step 7: State transition
Inputs: 4-amino-4-deoxychorismate
Outputs: pyruvate + p-aminobenzoate
Enzyme or catalyst: Aminodeoxychorismate ligase
Next: step 8

Step 8: State transition
Inputs: 2-amino-4-hydroxy-6-hydroxymethyl-7,8-dihydropteridine diphosphate + p-aminobenzoate
Outputs: 7,8-dihydropteroate + PPi
Enzyme or catalyst: Dihydropteroate synthase
Where:
  Dihydropteroate synthase: family of Aquifex aeolicus VF5 folP; Arabidopsis thaliana CytHPPK/DHPS, MitHPPK/DHPS; Bacillus subtilis subsp. subtilis str. 168 sul; Bacteroides thetaiotaomicron VPI-5482 BT_3646; Chlamydia trachomatis D/UW-3/CX folKP; Deinococcus radiodurans R1 = ATCC 13939 = DSM 20539 DR_0168; Fusobacterium nucleatum subsp. nucleatum ATCC 25586 folP; Gloeobacter violaceus PCC 7421 folP; Leptospira interrogans serovar Lai str. 56601 folP; Methanosarcina acetivorans C2A dhpS; Rhodopirellula baltica SH 1 folP; Saccharomyces cerevisiae S288C FOL1; Streptomyces coelicolor A3(2) folP; Thermotoga maritima MSB8 TM_0040
Next: step 9

Step 9: State transition
Inputs: ATP + 7,8-dihydropteroate + glutamate
Outputs: ADP + 7,8-dihydrofolate + PO4
Enzyme or catalyst: Dihydrofolate synthase
Where:
  Dihydrofolate synthase: family of Homo sapiens TYMS, DHFR, FPGS, DHFR2; Anopheles gambiae 1279701, 1272582; Aquifex aeolicus VF5 folC; Arabidopsis thaliana FPGS2, FPGS3, DHFS, DRTS3, THY-1; Bacillus subtilis subsp. subtilis str. 168 dfrA, folC, thyA2, thyA1; Bos taurus DHFR; Caenorhabditis elegans F25B5.6, tyms-1, dhfr-1; Candida albicans SC5314 TMP1; Cryptococcus deneoformans JEC21 TMP1, DFR1; Danio rerio tyms, dhfr; Deinococcus radiodurans R1 = ATCC 13939 = DSM 20539 thyA, DR_0340, DR_2632; Drosophila melanogaster Dhfr, Ts, Fpgs1; Escherichia coli K-12 thyA, folC; Fusobacterium nucleatum subsp. nucleatum ATCC 25586 thyA, C7Y58_08095; Leishmania major LmjF06.0860; Macaca mulatta LOC106996384, TYMS, FPGS; Mus musculus Dhfr, Tyms, Fpgs; Mycobacterium tuberculosis H37Rv thyA, folC, folA; Neurospora crassa OR74A met-6, NCU01337; Oryza sativa Japonica Group Os10g0503200; Pan troglodytes DHFR; Plasmodium falciparum 3D7 Q8I1R6, PF3D7_1324800; Pseudomonas aeruginosa PAO1 folA, thyA, folC; Rattus norvegicus Tyms, Dhfr; Saccharomyces cerevisiae S288C DFR1, MET7, FOL3, CDC21; Schizosaccharomyces pombe 972h- dfr1, met7, fol3, SPAC15E1.04; Streptomyces coelicolor A3(2) fpgS; Thermotoga maritima MSB8 TM_0166; Trypanosoma brucei brucei TREU927 Tb07.10C21.550
Next: step 10

Step 10: State transition
Inputs: 7,8-dihydrofolate + NADPH
Outputs: tetrahydrofolate + NADP
Enzyme or catalyst: Dihydrofolate reductase
Where:
  Dihydrofolate reductase: family of Homo sapiens TYMS, DHFR2, DHFR; Anopheles gambiae 1279701, 1272582; Arabidopsis thaliana DRTS3, THY-1; Bacillus subtilis subsp. subtilis str. 168 dfrA, thyA1, thyA2; Bos taurus DHFR; Caenorhabditis elegans tyms-1, dhfr-1; Candida albicans SC5314 TMP1; Cryptococcus deneoformans JEC21 TMP1, DFR1; Danio rerio dhfr, tyms; Deinococcus radiodurans R1 = ATCC 13939 = DSM 20539 thyA, DR_2632; Drosophila melanogaster Dhfr, Ts; Escherichia coli K-12 thyA; Fusobacterium nucleatum subsp. nucleatum ATCC 25586 thyA; Leishmania major LmjF06.0860; Macaca mulatta LOC106996384, TYMS; Mus musculus Dhfr, Tyms; Mycobacterium tuberculosis H37Rv thyA, folA; Pan troglodytes DHFR; Plasmodium falciparum 3D7 Q8I1R6; Pseudomonas aeruginosa PAO1 thyA, folA; Rattus norvegicus Tyms, Dhfr; Saccharomyces cerevisiae S288C DFR1, CDC21; Schizosaccharomyces pombe 972h- dfr1, SPAC15E1.04; Trypanosoma brucei brucei TREU927 Tb07.10C21.550
Next: step 11

Step 11: State transition
Inputs: serine + tetrahydrofolate
Outputs: H2O + 5,10-methylenetetrahydrofolate + glycine
Enzyme or catalyst: Glycine hydroxymethyltransferase

Genes (5): DHFR, DHFR2, FPGS, GCH1, TYMS